Pathway: oxidative phosphorylation
Organism: Salmo trutta (Brown trout)

Class: Energy metabolism

Member: Cytochrome c oxidase subunit 1, gene mt-co1, UniProt P29653, EC 7.1.1.9
  4 Fe(II)-[cytochrome c] + O2 + 8 H(+)(in) => 4 Fe(III)-[cytochrome c] + 2 H2O + 4 H(+)(out) [RHEA:11436]
  Cofactors: heme, Cu cation
  Location: Mitochondrion inner membrane; Multi-pass membrane protein
  Evidence for the pathway: by similarity
